MNXR204673: reaction in the MetaNetX namespace

Reaction: NADH + But-2-enoyl-[acyl-carrier protein] = Butyryl-ACP (n-C4:0ACP) + NAD(+)
Not balanced or not checked.
Compounds:
- NADH (MNXM10; chebi:57945), C21H27N7O14P2, charge -2, SMILES NC(=O)C1=CN([C@@H]2O[C@H](COP(=O)([O-])OP(=O)([O-])OC[C@H]3O[C@@H](N4C=NC5=C4N=CN=C5N)[C@H](O)[C@@H]3O)[C@@H](O)[C@H]2O)C=CC1
- But-2-enoyl-[acyl-carrier protein] (MNXM1563923; vmhM:but2eACP), C15H25N2O8PS*, charge -1, SMILES [*]OP(=O)([O-])OCC(C)(C)C(O)C(=O)NCCC(=O)NCCSC(=O)C=CC
- Butyryl-ACP (n-C4:0ACP) (MNXM1563924; vmhM:butACP), C15H27N2O8PS*, charge -1, SMILES [*]OP(=O)([O-])OCC(C)(C)C(O)C(=O)NCCC(=O)NCCSC(=O)CCC
- NAD(+) (MNXM8; chebi:57540), C21H26N7O14P2, charge -1, SMILES NC(=O)C1=CC=C[N+]([C@@H]2O[C@H](COP(=O)([O-])OP(=O)([O-])OC[C@H]3O[C@@H](N4C=NC5=C4N=CN=C5N)[C@H](O)[C@@H]3O)[C@@H](O)[C@H]2O)=C1

The same reaction in each source database:
- VMH EAR40x: h + Nicotinamide adenine dinucleotide - reduced + But-2-enoyl-[acyl-carrier protein] => Nicotinamide adenine dinucleotide + Butyryl-ACP (n-C4:0ACP)
